(Gal)2 (GalNAc)1 (GlcNAc)1 (LFuc)2 (S)1
KEGG glycan G06106

Properties:
- Mass: 1121
- Composition: (Gal)2 (GalNAc)1 (GlcNAc)1 (LFuc)2 (S)1

Cross-references:
- CCSD
- GlyTouCan: G55880FX
- JCGGDB: JCGG-STR012176
